5233705 compound
Homo sapiens, Comparative Toxicogenomics Database, MeSH C000604115

Effects on cell and tissue processes:
- 5233705 compound inhibits the reaction [N-(oxo-5,6-dihydrophenanthridin-2-yl)-N,N-dimethylacetamide hydrochloride inhibits the reaction [Paclitaxel results in decreased cellular metabolic process]], in Urinary Bladder, Cell Line, Tumor (PMID 19426673)
- 5233705 compound inhibits the reaction [N-(oxo-5,6-dihydrophenanthridin-2-yl)-N,N-dimethylacetamide hydrochloride inhibits the reaction [Paclitaxel results in decreased cellular metabolic process]], in HeLa Cells (PMID 19426673)
- 5233705 compound results in decreased cellular metabolic process, in Urinary Bladder, Cell Line, Tumor (PMID 19426673)
- 5233705 compound results in decreased cellular metabolic process, in HeLa Cells (PMID 19426673)
- 5233705 compound inhibits the reaction [Chromones analog results in increased negative regulation of cell population proliferation], in Hep G2 Cells (PMID 22583868)
